Pathway figure: Proposed pathway of the major role of RAF1 in LSA-induced PCC
Paper: Activation of RAF1 (c-RAF) by the Marine Alkaloid Lasonolide A Induces Rapid Premature Chromosome Condensation. Rozenn Jossé, et al. Mar Drugs. 2015 Jun;13(6):3625-3639. PMC4483648, F6
Candidate Homo sapiens genes, from OCR of the figure and alias matching: RAF1, RNASE3, MAP2K1, MAP2K2, MAPK3, MAPK1, CRYGD

Caption: Proposed pathway of the major role of RAF1 in LSA-induced PCC. In red are the phosphorylation sites induced in response to LSA exposure. Annotations are derived from the Kohn molecular interaction map (MIM) conventions []. Nodes at intercepting lines are the post-translationally modified proteins. Open arrowhead indicates activation; open circles indicate phosphorylations, and short bars inhibition.
